# C1y-C5x:*-*:C1z+C1z+O1a-C1z+C1z+O5x
KEGG reaction class RC00985 (atom-type changes at the reaction centre, the different atoms and the matched atoms)

Substrate-product pairs
Chlordecone / Chlordecone alcohol
(-)-endo-Fenchol / (1S,4R)-(+)-Fenchone

Reactions
Chlordecone alcohol + NADP+ <=> Chlordecone + NADPH + H+ (R03716)
(-)-endo-Fenchol + NAD+ <=> (1S,4R)-(+)-Fenchone + NADH + H+ (R09984)
(-)-endo-Fenchol + NADP+ <=> (1S,4R)-(+)-Fenchone + NADPH + H+ (R09985)
